Organism: Prochlorococcus marinus (strain NATL1A)

Sub-pathway: spermidine from putrescine
Step 1 of 1: Polyamine aminopropyltransferase, gene speE (NATL1_21581), UniProt A2C5F4, EC 2.5.1.16
  S-adenosyl 3-(methylsulfanyl)propylamine + putrescine = S-methyl-5'-thioadenosine + spermidine + H(+) [RHEA:12721]
  Location: Cytoplasm
  Evidence for the pathway: by sequence model

Pathway: spermidine biosynthesis (amine and polyamine biosynthesis) in Prochlorococcus marinus (strain NATL1A).
